Organism: Homo sapiens

Regulation collected from pathway and interaction resources:
1. EGFR (Epidermal growth factor receptor) inhibits (majority of sources) or activates [this gene product] [HINT, HPRD, HPRD-phos, InnateDB, IntAct, Lit-BM-17, PhosphoPoint, PhosphoSite, SIGNOR, Sparser, Wang, iPTMnet, phosphoELM; PMID 11853560, 12359306, 14960328, 16799092, 20029029, 24658140, 25402006, 12153558, 16497976, 17016520, 17287340, 17389395, 18578522, 18669648, 18707149, 19901323, 20068231, 15592455, 2843348, 7925415, 8639568, 15866726, 3415247]
2. INSR (Insulin receptor) inhibits [this gene product] [HPRD, HPRD-phos, PhosphoPoint, PhosphoSite, SIGNOR, iPTMnet, phosphoELM; PMID 12153558, 16497976, 17016520, 17287340, 17389395, 18578522, 18669648, 18707149, 19901323, 20068231, 8639568, 15592455, 2843348, 7925415, 3415247]
3. MAP3K7 (Mitogen-activated protein kinase kinase kinase 7) acts on [this gene product] [ACSN, PhosphoPoint, SPIKE; PMID 11274345, 11796223, 14741051, 15036616, 17593948, 18235236, 18855897, 19136967, 19608982, 2550447, 14743216]
4. CCP110 (Centriolar coiled-coil protein of 110 kDa) activates [this gene product] [HINT, IntAct, Lit-BM-17, SIGNOR; PMID 16760425, 17719545, 18694559, 35271311, 26638075, 27173435]
5. CSNK2A1 (Casein kinase II subunit alpha) acts on [this gene product] [HINT, PhosphoSite; PMID 11827172, 12901717, 3472906]
6. DRD2 (Dopamine receptor D2) acts on [this gene product] [Cellinker, HINT; PMID 19632986, 16051151, 28298427]
7. MYLK (Myosin light chain kinase, smooth muscle) acts on [this gene product] [HINT, Lit-BM-17, REACH; PMID 1519061, 7947686, 8806714]
8. PPP1CB (Serine/threonine-protein phosphatase PP1-beta catalytic subunit) inhibits [this gene product] [HINT, Wang; PMID 26496610, 35271311]
9. CAMK4 (Calcium/calmodulin-dependent protein kinase type IV) activates [this gene product] [DIP, Wang; PMID 20668654]
10. CHUK (Inhibitor of nuclear factor kappa-B kinase subunit alpha) acts on [this gene product] [PhosphoPoint, SPIKE; PMID 14743216]
11. IKBKB (Inhibitor of nuclear factor kappa-B kinase subunit beta) acts on [this gene product] [PhosphoPoint, SPIKE; PMID 14743216]
12. IKBKE (Inhibitor of nuclear factor kappa-B kinase subunit epsilon) acts on [this gene product] [PhosphoPoint, SPIKE; PMID 14743216]
13. JAK2 (Tyrosine-protein kinase JAK2) activates (majority of sources) or inhibits [this gene product] [REACH, Wang; PMID 19341767]
14. MAP3K1 (Mitogen-activated protein kinase kinase kinase 1) acts on [this gene product] [PhosphoPoint, SPIKE; PMID 14743216]
15. MAP3K14 (Mitogen-activated protein kinase kinase kinase 14) acts on [this gene product] [PhosphoPoint, SPIKE; PMID 14743216]
16. MAP3K3 (Mitogen-activated protein kinase kinase kinase 3) acts on [this gene product] [PhosphoPoint, SPIKE; PMID 14743216]
17. RIPK2 (Receptor-interacting serine/threonine-protein kinase 2) acts on [this gene product] [PhosphoPoint, SPIKE; PMID 14743216]
18. RIPK3 (Receptor-interacting serine/threonine-protein kinase 3) acts on [this gene product] [PhosphoPoint, SPIKE; PMID 14743216]
19. TBK1 (Serine/threonine-protein kinase TBK1) acts on [this gene product] [PhosphoPoint, SPIKE; PMID 14743216]
20. Signalling regulators without a cited paper, each activates [this gene product]: CHRNE, INPP5J, PDGFRA, PLCB1, PLCG1 [Cui2007, Wang]; EGF, MTOR [Wang]
21. Signalling regulators without a cited paper, each activates (majority of sources) or inhibits [this gene product]: IFNG, IFNGR1, JAK1 [Wang]
22. Signalling regulators without a cited paper, each acts on [this gene product]: MAP3K8, RIPK1 [PhosphoPoint]
23. Signalling regulators without a cited paper, each inhibits [this gene product]: PPP1CA, PPP1CC, PPP1R3A, PPP1R3B, PPP1R3C, PPP1R3D [Wang]
24. Phosphorylation at Thr80 by CSNK2A1 [KEA, PhosphoSite, phosphoELM; PMID 92065884]; CSNK2A2 [KEA, phosphoELM; PMID 92065884]
25. Phosphorylation at Tyr100 by EGFR [BEL-Large-Corpus, HPRD, KEA, PhosphoSite, SIGNOR, Sparser, phosphoELM; PMID 12153558, 16497976, 17016520, 17287340, 17389395, 18578522, 18669648, 18707149, 19901323, 20068231, 15592455, 2843348, 7925415, 8639568, 15212693, 15866726, 3415247]; INSR [HPRD, KEA, PhosphoSite, SIGNOR, phosphoELM; PMID 12153558, 16497976, 17016520, 17287340, 17389395, 18578522, 18669648, 18707149, 19901323, 20068231, 15592455, 2843348, 7925415, 8639568, 3415247]
26. Phosphorylation at Ser102 by CSNK2A1 [KEA, phosphoELM; PMID 92065884]; CSNK2A2 [KEA, phosphoELM; PMID 92065884]
27. Phosphorylation at Tyr139 by INSR [HPRD, KEA; PMID 8639568]
28. Binding partners, no direction known: ACE2 [HINT, SPIKE; PMID 18070603, 19164471]; AKAP9 [HINT, HPRD, Lit-BM-17; PMID 12221128, 33961781]; ATP2B4 [DIP, HINT; PMID 10493800, 33961781, 35271311]; CALD1 [HPRD, SPIKE; PMID 11736632, 16189514]; CEP290 [HINT, IntAct; PMID 18694559, 23446637, 33961781, 35271311]; CFTR [HINT, IntAct; PMID 26618866, 29924966, 35156780]; CLTA [CA1, Cui2007, Wang; PMID 7836475]; EDF1 [HPRD, SPIKE; PMID 10816571, 16189514]; FKBP8 [HINT, InnateDB, Lit-BM-17, SPIKE; PMID 15757646, 15990872, 17379601, 17942410]; H2AX [HINT, Lit-BM-17; PMID 16522924, 20000738]; IQCB1 [HINT, IntAct, Lit-BM-17; PMID 15723066, 21565611, 21602787, 23446637, 33961781, 35271311, 27173435]; IQCN [IntAct, SPIKE; PMID 16189514, 25416956]; KCNH1 [HINT, IntAct, Lit-BM-17; PMID 10880439, 20708613, 16478480]; KCNN2 [DIP, HINT; PMID 19815520, 11323678]; KCNN4 [HINT, Lit-BM-17; PMID 10026195, 10880439]; KCNQ2 [HINT, HPRD, SPIKE; PMID 12032157, 32884139, 16189514]; KRAS [HINT, Lit-BM-17; PMID 11585916, 12727204]; MYO10 [DOMINO, ELM, SPIKE; PMID 18570893, 20731332]; MYRIP [CA1, Cui2007, Wang; PMID 10336484, 1469047]; NEUROD1 [HPRD, SPIKE; PMID 10757985, 16189514]; NOS2 [HINT, InnateDB, Lit-BM-17, Wang; PMID 19737939, 22486744, 19358819, 23438482]; PHKA1 [HINT, Wang; PMID 33961781, 35271311]; PHKA2 [HINT, Wang; PMID 33961781, 35271311]; PHKB [HINT, Wang; PMID 2853949, 33961781, 35271311]; PHKG2 [HINT, Wang; PMID 33961781, 35271311]; PLCB3 [HPRD, Wang; PMID 12821674]; POC5 [HINT, HuRI; PMID 35709258]; PPEF1 [HINT, HPRD, Lit-BM-17, SPIKE; PMID 12051765, 27880917, 28330616, 16189514]; PPEF2 [HINT, HPRD, Lit-BM-17; PMID 12051765, 27880917]; RAB3B [HPRD, SPIKE; PMID 11741295, 16189514]
29. Binding partners, no direction known: RALA [HINT, Lit-BM-17, SPIKE; PMID 12034722, 15817490, 35271311, 9188503]; RALB [Lit-BM-17, SPIKE; PMID 12034722, 16189514]; RELA [InnateDB, SPIKE; PMID 12556500, 14743216]; SCN2A [HINT, IntAct; PMID 25232683, 36950384]; SCN5A [DIP, ELM, HINT, IntAct, Lit-BM-17; PMID 16505387, 22705208, 21167176, 11807557, 15746172, 22331908, 25232683]; SLC9A1 [HINT, Lit-BM-17, Wang; PMID 12809501, 30287853, 12626508]; TBC1D1 [HINT, HuRI; PMID 33961781, 35271311]; TCF4 [HPRD, SPIKE; PMID 10757985, 16189514]; TSC2 [HINT, InnateDB, Lit-BM-17; PMID 11811958, 15851513]

Intercellular roles and location: adhesion, cell adhesion, intracellular, plasma membrane
NetPath pathways: Epidermal growth factor receptor (EGFR); Thymic stromal lymphopoietin (TSLP)

Target: CALM3
Identifier: P0DP25
Protein name: Calmodulin-3